Regulated entity: N(6)-methyl-dAMP(2-)
Type: small molecule
Organism: Homo sapiens
Identifier: CHEBI:169976

Curated causal relations that act on it:
MAPDA (N6-Methyl-AMP deaminase) down-regulates the quantity of N(6)-methyl-dAMP(2-) (small molecule) by chemical modification.
  Evidence (PMID 29884623; Homo sapiens): We show that Arabidopsis thaliana and human cells require an N6-mAMP deaminase (ADAL, renamed MAPDA) to catabolize N6-mAMP to inosine monophosphate in vivo by hydrolytically removing the aminomethyl group.